Caption: Different metabolic pathways were strongest affected by QD or YD in CRC serum samples. (a) Venn diagram showing overlap among metabolites differentially expressed in serum samples of CRC patients with QD, YD, or ND. (b, c, and d) Schematic representation of galactose metabolism (b), tRNA synthesis (c), and alpha-linolenic acid metabolism (d) pathway. In red, the metabolites that differentially expressed in serum samples of CRC patients with QD, YD, or ND.
Paper: Metabolomics Analysis for Defining Serum Biochemical Markers in Colorectal Cancer Patients with Qi Deficiency Syndrome or Yin Deficiency Syndrome. Fangfang Tao, et al. Evid Based Complement Alternat Med. 2017;2017:7382752. PMC5546053, F3
Pathway figure: Different metabolic pathways were strongest affected by QD or YD in CRC serum samples
